A biochemical reaction

[Equation]
UDP-kanosamine + 2'-Deamino-2'-hydroxyneamine <=> UDP + Kanamycin A

[Compounds]
UDP (C00015, C9H14N2O12P2)
Kanamycin A (C01822, C18H36N4O11)
UDP-kanosamine (C12211, C15H25N3O16P2)
2'-Deamino-2'-hydroxyneamine (C20350, C12H25N3O7)

[Substrate-product pairs]
UDP / UDP-kanosamine (RC00005)
Kanamycin A / 2'-Deamino-2'-hydroxyneamine (RC00049)

[Pathways]
Neomycin, kanamycin and gentamicin biosynthesis (map00524)
Biosynthesis of secondary metabolites (map01110)

Name of this reaction: UDP-alpha-D-kanosamine:2'-deamino-2'-hydroxyneamine 1-alpha-D-kanosaminyltransferase
KEGG reaction R10424

[Enzymes]
2'-deamino-2'-hydroxyneamine 1-alpha-D-kanosaminyltransferase (EC 2.4.1.301)

[Orthologs]
2'-deamino-2'-hydroxyneamine 1-alpha-D-kanosaminyltransferase (kanE, kanM2, K20573)

[Cross-references]
RHEA: 35798
